Type: protein
Organism: Homo sapiens

Curated causal relations that act on it:
[this protein] ([this protein]) up-regulates the activity of [this protein] by binding.
  Evidence (PMID 12805554; in vitro): E4BP4, ATF-6, OASIS, and XBP-1 all formed strong homodimeric associations on the array Transcription factor dimerization can increase the selectivity of protein-DNA interactions and generate a large amount of DNA binding diversity from a relatively small number of proteins

MAPK14 (Mitogen-activated protein kinase 14) up-regulates the activity of [this protein] by phosphorylation at Thr166 (NKTENGLtPKKKIQV).
  Evidence (PMID 25135476; Mus musculus, MEF cell): This observation not only confirms the specific role for IFN-γ-induced p38 MAPK-dependent phosphorylation of [this protein] at the T166 site but also indicates a connection between phosphorylation and proteolytic activation.

PCSK7 (Proprotein convertase subtilisin/kexin type 7) up-regulates [this protein] by phosphorylation.
  Evidence (PMID 12076252; Homo sapiens): We discovered that azc, an agent that causes the formation of abnormal proteins, stimulates the stress-activated kinase p38 mapk, which phosphorylates [this protein]

HSPA5 (Endoplasmic reticulum chaperone BiP) down-regulates the activity of [this protein] by binding.
  Evidence (PMID 31226023; Homo sapiens): Similar to PERK and IRE1, [this protein] is activated by ER stress-induced dissociation from GRP78

S (Spike glycoprotein, Severe acute respiratory syndrome-related coronavirus) represses the expression of [this protein] by transcriptional regulation (indirect).
  Evidence (PMID 31226023; Homo sapiens): Activation of the [this protein] pathway by HCoV infection is less studied, and most studies have relied on indirect methods, such as luciferase reporter, due to the lack of a specific antibody. No [this protein] cleavage was detected in cells infected with SARS-CoV, and overexpression of SARSCoV S protein failed to activate [this protein] luciferase reporter.

Regulated entity: ATF6
Identifier: P18850
Protein name: Cyclic AMP-dependent transcription factor ATF-6 alpha